16alpha-Hydroxycorticosterone
KEGG compound C15034
Also called: 11beta,16alpha,21-Trihydroxypregn-4-ene-3,20-dione

[Properties]
* Formula: C21H30O5
* Exact mass: 362.2093
* Mol weight: 362.46

[Cross-references]
* PubChem: 17396031
* ChEBI: 79556
* J-GLOBAL: J2.791.760G
